Axin1: innate immunity interactions
Curated in InnateDB. Organism: Mus musculus.

Axin1 interacts with Ppp2ca (physical association). pull down, fibroblast, embryonic fibroblast cell line, PMID 17163575; affinity chromatography technology, PMID 9920888
CTNNB1 physically interacts with Axin1 (physical interaction). affinity chromatography technology, PMID 10581160
Phosphorylation of Axin1 by GSK3B (phosphorylation; GSK3B as enzyme, Axin1 as enzyme target). in-gel kinase assay, PMID 10581160